Ankrah2021 - Genome scale metabolic model of Drosophila gut microbe Acetobacter tropicalis (BioModels MODEL2002040004): Propanoate metabolism
Organism: Acetobacter tropicalis
5 reactions and 7 genes.

1. Phosphate acetyltransferase, EC 2.3.1.8
   Phosphate + Propanoyl-CoA -> CoA + Propanoyl phosphate  (cytoplasm)
   Genes: AtDm6_1780

2. Propionate kinase, EC 2.7.2.1
   ATP + Propionate (n-C3:0) <-> ADP + Propanoyl phosphate  (cytoplasm)
   Genes: AtDm6_3575

3. 2-methylcitrate synthase, EC 2.3.3.5
   H2O + Oxaloacetate + Propanoyl-CoA -> 2-Methylcitrate + CoA + H+  (cytoplasm)
   Genes: AtDm6_1236 or AtDm6_3614

4. Methylisocitrate lyase, EC 4.1.3.30
   methylisocitrate <-> Pyruvate + Succinate  (cytoplasm)
   Genes: AtDm6_1235 or AtDm6_3613

5. Propanoyl-CoA: succinate CoA-transferase, EC 2.8.3.1
   Propanoyl-CoA + Succinate -> Propionate (n-C3:0) + Succinyl-CoA  (cytoplasm)
   Genes: AtDm6_3185